Caption: Common miRNA putative target genes and GO/Pathway enrichment analysis. The network analysis of DEMs between target genes (A), pathway (B), and biological process (C) of GC tumorigenesis with ClueGO software. The red and yellow nodes represent the biological pathway. The nodes of the light blue colors around represent the genes and miRNAs involved in modules and the lines represent the interaction between two nodes. The more forward ranking is represented by a redder color. GO, gene ontology; DEMs, differentially expressed miRNAs; GC, gastric cancer.
Paper: Gastric cancer-associated microRNA expression signatures: integrated bioinformatics analysis, validation, and clinical significance. Xiaoguang Liu, et al. Ann Transl Med. 2021 May;9(9):797. PMC8246217, F2
Pathway figure: Gastric cancer-associated microRNA expression signatures: integrated bioinformatics analysis, validation, and clinical significance
